A lipid-related gene of Mus musculus (LIPID MAPS Proteome Database).

Function: May act as a B-cell-associated adapter that regulates B- cell antigen receptor (BCR)-signaling downstream of PI3K.
Induction: Upon B-cell activation. {ECO:0000250}.
Ptm: Phosphorylated on tyrosine residues. {ECO:0000250}.
Similarity: Contains 1 PH domain.
Similarity: Contains 1 PH domain. {ECO:0000255 PROSITE- ProRule:PRU00145}.
Similarity: Contains 1 SH2 domain. {ECO:0000255 PROSITE- ProRule:PRU00191}.
Subcellular Location: Cytoplasm {ECO:0000250}. Membrane {ECO:0000250}; Peripheral membrane protein {ECO:0000250}. Note=Membrane-associated after cell stimulation leading to its translocation. {ECO:0000250}.
Subunit: Interacts with PtdIns(3,4,5)P3 and PLCG2. {ECO:0000250}.
KEGG pathways: B cell receptor signaling pathway
Reactome pathways: Adaptive Immune System; Antigen activates B Cell Receptor (BCR) leading to generation of second messengers; Immune System; Signaling by the B Cell Receptor (BCR)
GO function: phosphatidylinositol-3,4,5-trisphosphate binding (IEA); phosphatidylinositol-3,4-bisphosphate binding (IEA); phosphatidylinositol 3-kinase regulator activity (IEA)
GO component: phosphatidylinositol 3-kinase complex (IEA); plasma membrane (IEA)
Domains: PI3 kinase, P85 regulatory subunit; Pleckstrin homology domain; Pleckstrin homology-like domain; SH2 domain

Together, these records describe Dapp1, dual adaptor for phosphotyrosine and 3-phosphoinositides 1 (Mus musculus).